# 6,7-dimethyl-8-ribityllumazine synthase (gene RIBH, UniProt A6L3K7, HMDBP13878); also called DMRL synthase, LS, Lumazine synthase

Organism: Phocaeicola vulgatus ATCC 8482
EC: 2.5.1.78
Specific function: Catalyzes the formation of 6,7-dimethyl-8-ribityllumazine by condensation of 5-amino-6-(D-ribitylamino)uracil with 3,4-dihydroxy-2-butanone 4-phosphate. This is the penultimate step in the biosynthesis of riboflavin.
Domains: DMRL_synthase (PF00885)

## Pathways
Biosynthesis of cofactors (map01240); Biosynthesis of secondary metabolites (map01110); riboflavin biosynthesis; Riboflavin metabolism (map00740)

## Associated metabolites
Lumazine

## Gene Ontology
Biological process: riboflavin biosynthetic process
Cellular component: riboflavin synthase complex
Molecular function: 6,7-dimethyl-8-ribityllumazine synthase activity

## References
PMID 17579514